MNXR197421: ascorbate phosphorylation III

Reaction: diphosphate + 2 H(+) + L-ascorbate = L-ascorbic acid 2-phosphate + phosphate
Mass and charge balanced.
EC numbers: 2.7.1

The same reaction in each source database:
- MetaCyc ASCORBATE-PHOSPHORYLATION-III-RXN (ascorbate phosphorylation III): L-ascorbate + diphosphate = H+ + 2-phospho-L-ascorbate + phosphate
